Curated chemical-gene interactions, Comparative Toxicogenomics Database (part 7 of 15)
Organism: Homo sapiens

- [[the compound co-treated with 1-Butanol] results in increased abundance of [Particulate Matter co-treated with Polycyclic Aromatic Hydrocarbons]] which results in decreased expression of HOXB2 mRNA (PMID 29432896)
- [[the compound co-treated with isobutyl alcohol] results in increased abundance of [Particulate Matter co-treated with Polycyclic Aromatic Hydrocarbons]] which results in decreased expression of HOXB2 mRNA (PMID 29432896)
- [[the compound co-treated with isobutyl alcohol] results in increased abundance of [Particulate Matter co-treated with Polycyclic Aromatic Hydrocarbons]] which results in decreased expression of HPS6 mRNA (PMID 29432896)
- [[the compound co-treated with Ethanol] results in increased abundance of [Particulate Matter co-treated with Polycyclic Aromatic Hydrocarbons]] which results in increased expression of HSBP1L1 mRNA (PMID 29432896)
- [[the compound co-treated with 1-Butanol] results in increased abundance of [Particulate Matter co-treated with Polycyclic Aromatic Hydrocarbons]] which results in decreased expression of HSCB mRNA (PMID 29432896)
- [[the compound co-treated with 1-Butanol] results in increased abundance of [Particulate Matter co-treated with Polycyclic Aromatic Hydrocarbons]] which results in decreased expression of HSD17B7 mRNA (PMID 29432896)
- [[the compound co-treated with isobutyl alcohol] results in increased abundance of [Particulate Matter co-treated with Polycyclic Aromatic Hydrocarbons]] which results in decreased expression of HSD17B8 mRNA (PMID 29432896)
- [[the compound co-treated with Ethanol] results in increased abundance of [Particulate Matter co-treated with Polycyclic Aromatic Hydrocarbons]] which results in decreased expression of HSPA1B mRNA (PMID 29432896)
- [the compound results in increased abundance of [Particulate Matter co-treated with Polycyclic Aromatic Hydrocarbons]] which results in decreased expression of HSPA1B mRNA (PMID 29432896)
- [[the compound co-treated with 1-Butanol] results in increased abundance of [Particulate Matter co-treated with Polycyclic Aromatic Hydrocarbons]] which results in increased expression of HSPA6 mRNA (PMID 29432896)
- [[the compound co-treated with isobutyl alcohol] results in increased abundance of [Particulate Matter co-treated with Polycyclic Aromatic Hydrocarbons]] which results in decreased expression of HSPA8 mRNA (PMID 29432896)
- [the compound results in increased abundance of [Particulate Matter co-treated with Polycyclic Aromatic Hydrocarbons]] which results in decreased expression of HSPA8 mRNA (PMID 29432896)
- [the compound results in increased abundance of [Particulate Matter co-treated with Polycyclic Aromatic Hydrocarbons]] which results in decreased expression of HSPA8P5 mRNA (PMID 29432896)
- [[the compound co-treated with 1-Butanol] results in increased abundance of [Particulate Matter co-treated with Polycyclic Aromatic Hydrocarbons]] which results in increased expression of HSPB1 mRNA (PMID 29432896)
- [[the compound co-treated with isobutyl alcohol] results in increased abundance of [Particulate Matter co-treated with Polycyclic Aromatic Hydrocarbons]] which results in increased expression of HSPB1 mRNA (PMID 29432896)
- [[the compound co-treated with 1-Butanol] results in increased abundance of [Particulate Matter co-treated with Polycyclic Aromatic Hydrocarbons]] which results in increased expression of HYPK mRNA (PMID 29432896)
- [the compound results in increased abundance of [Particulate Matter co-treated with Polycyclic Aromatic Hydrocarbons]] which results in increased expression of HYPK mRNA (PMID 29432896)
- [[the compound co-treated with 1-Butanol] results in increased abundance of [Particulate Matter co-treated with Polycyclic Aromatic Hydrocarbons]] which results in decreased expression of ICA1 mRNA (PMID 29432896)
- [the compound results in increased abundance of [Particulate Matter co-treated with Polycyclic Aromatic Hydrocarbons]] which results in decreased expression of ICA1 mRNA (PMID 29432896)
- [[the compound co-treated with 1-Butanol] results in increased abundance of [Particulate Matter co-treated with Polycyclic Aromatic Hydrocarbons]] which results in decreased expression of ICA1L mRNA (PMID 29432896)
- [[the compound co-treated with 1-Butanol] results in increased abundance of [Particulate Matter co-treated with Polycyclic Aromatic Hydrocarbons]] which results in increased expression of ID1 mRNA (PMID 29432896)
- [[the compound co-treated with Ethanol] results in increased abundance of [Particulate Matter co-treated with Polycyclic Aromatic Hydrocarbons]] which results in increased expression of ID1 mRNA (PMID 29432896)
- [the compound results in increased abundance of [Particulate Matter co-treated with Polycyclic Aromatic Hydrocarbons]] which results in increased expression of ID1 mRNA (PMID 29432896)
- [[the compound co-treated with Ethanol] results in increased abundance of [Particulate Matter co-treated with Polycyclic Aromatic Hydrocarbons]] which results in increased expression of ID3 mRNA (PMID 29432896)
- [[the compound co-treated with 1-Butanol] results in increased abundance of [Particulate Matter co-treated with Polycyclic Aromatic Hydrocarbons]] which results in increased expression of IDH2 mRNA (PMID 29432896)
- [[the compound co-treated with Ethanol] results in increased abundance of [Particulate Matter co-treated with Polycyclic Aromatic Hydrocarbons]] which results in increased expression of IDH2 mRNA (PMID 29432896)
- [[the compound co-treated with Ethanol] results in increased abundance of [Particulate Matter co-treated with Polycyclic Aromatic Hydrocarbons]] which results in decreased expression of IDS mRNA (PMID 29432896)
- [[the compound co-treated with 1-Butanol] results in increased abundance of [Particulate Matter co-treated with Polycyclic Aromatic Hydrocarbons]] which results in increased expression of IER3 mRNA (PMID 29432896)
- [[the compound co-treated with Ethanol] results in increased abundance of [Particulate Matter co-treated with Polycyclic Aromatic Hydrocarbons]] which results in increased expression of IER3 mRNA (PMID 29432896)
- [the compound results in increased abundance of [Particulate Matter co-treated with Polycyclic Aromatic Hydrocarbons]] which results in increased expression of IER3 mRNA (PMID 29432896)
- [[the compound co-treated with 1-Butanol] results in increased abundance of [Particulate Matter co-treated with Polycyclic Aromatic Hydrocarbons]] which results in increased expression of IFFO2 mRNA (PMID 29432896)
- [[the compound co-treated with 1-Butanol] results in increased abundance of [Particulate Matter co-treated with Polycyclic Aromatic Hydrocarbons]] which results in decreased expression of IFI6 mRNA (PMID 29432896)
- [[the compound co-treated with 1-Butanol] results in increased abundance of [Particulate Matter co-treated with Polycyclic Aromatic Hydrocarbons]] which results in decreased expression of IFIT1 mRNA (PMID 29432896)
- [the compound results in increased abundance of [Particulate Matter co-treated with Polycyclic Aromatic Hydrocarbons]] which results in decreased expression of IFIT1 mRNA (PMID 29432896)
- [the compound results in increased abundance of [Particulate Matter co-treated with Polycyclic Aromatic Hydrocarbons]] which results in increased expression of IFRD1 mRNA (PMID 29432896)
- [[the compound co-treated with 1-Butanol] results in increased abundance of [Particulate Matter co-treated with Polycyclic Aromatic Hydrocarbons]] which results in increased expression of IGF1R mRNA (PMID 29432896)
- [[the compound co-treated with 1-Butanol] results in increased abundance of [Particulate Matter co-treated with Polycyclic Aromatic Hydrocarbons]] which results in increased expression of IGFBP7 mRNA (PMID 29432896)
- [[the compound co-treated with Ethanol] results in increased abundance of [Particulate Matter co-treated with Polycyclic Aromatic Hydrocarbons]] which results in increased expression of IGFBP7 mRNA (PMID 29432896)
- [the compound results in increased abundance of [Particulate Matter co-treated with Polycyclic Aromatic Hydrocarbons]] which results in increased expression of IGFBP7 mRNA (PMID 29432896)
- [[the compound co-treated with Ethanol] results in increased abundance of [Particulate Matter co-treated with Polycyclic Aromatic Hydrocarbons]] which results in increased expression of IGHV1OR21-1 mRNA (PMID 29432896)
- [the compound results in increased abundance of [Particulate Matter co-treated with Polycyclic Aromatic Hydrocarbons]] which results in increased expression of IGSF3 mRNA (PMID 29432896)
- [[the compound co-treated with 1-Butanol] results in increased abundance of [Particulate Matter co-treated with Polycyclic Aromatic Hydrocarbons]] which results in decreased expression of IKBIP mRNA (PMID 29432896)
- [[the compound co-treated with 1-Butanol] results in increased abundance of [Particulate Matter co-treated with Polycyclic Aromatic Hydrocarbons]] which results in decreased expression of IL10 mRNA (PMID 29432896)
- [[the compound co-treated with 1-Butanol] results in increased abundance of [Particulate Matter co-treated with Polycyclic Aromatic Hydrocarbons]] which results in increased expression of IL1A mRNA (PMID 29432896)
- [[the compound co-treated with Ethanol] results in increased abundance of [Particulate Matter co-treated with Polycyclic Aromatic Hydrocarbons]] which results in increased expression of IL1A mRNA (PMID 29432896)
- [the compound results in increased abundance of [Particulate Matter co-treated with Polycyclic Aromatic Hydrocarbons]] which results in increased expression of IL1A mRNA (PMID 29432896)
- [[the compound co-treated with 1-Butanol] results in increased abundance of [Particulate Matter co-treated with Polycyclic Aromatic Hydrocarbons]] which results in increased expression of IL1B mRNA (PMID 29432896)
- [[the compound co-treated with Ethanol] results in increased abundance of [Particulate Matter co-treated with Polycyclic Aromatic Hydrocarbons]] which results in increased expression of IL1B mRNA (PMID 29432896)
- [[the compound co-treated with isobutyl alcohol] results in increased abundance of [Particulate Matter co-treated with Polycyclic Aromatic Hydrocarbons]] which results in increased expression of IL1B mRNA (PMID 29432896)
- [the compound results in increased abundance of [Particulate Matter co-treated with Polycyclic Aromatic Hydrocarbons]] which results in increased expression of IL1B mRNA (PMID 29432896)
- [[the compound co-treated with 1-Butanol] results in increased abundance of [Particulate Matter co-treated with Polycyclic Aromatic Hydrocarbons]] which results in increased expression of IL24 mRNA (PMID 29432896)
- [[the compound co-treated with Ethanol] results in increased abundance of [Particulate Matter co-treated with Polycyclic Aromatic Hydrocarbons]] which results in increased expression of IL24 mRNA (PMID 29432896)
- [[the compound co-treated with isobutyl alcohol] results in increased abundance of [Particulate Matter co-treated with Polycyclic Aromatic Hydrocarbons]] which results in increased expression of IL24 mRNA (PMID 29432896)
- [the compound results in increased abundance of [Particulate Matter co-treated with Polycyclic Aromatic Hydrocarbons]] which results in increased expression of IL24 mRNA (PMID 29432896)
- [[the compound co-treated with 1-Butanol] results in increased abundance of [Particulate Matter co-treated with Polycyclic Aromatic Hydrocarbons]] which results in increased expression of IMPA2 mRNA (PMID 29432896)
- [[the compound co-treated with Ethanol] results in increased abundance of [Particulate Matter co-treated with Polycyclic Aromatic Hydrocarbons]] which results in increased expression of IMPA2 mRNA (PMID 29432896)
- [the compound results in increased abundance of [Particulate Matter co-treated with Polycyclic Aromatic Hydrocarbons]] which results in increased expression of ING2 mRNA (PMID 29432896)
- [the compound results in increased abundance of [Particulate Matter co-treated with Polycyclic Aromatic Hydrocarbons]] which results in increased expression of ING3 mRNA (PMID 29432896)
- [[the compound co-treated with Ethanol] results in increased abundance of [Particulate Matter co-treated with Polycyclic Aromatic Hydrocarbons]] which results in decreased expression of INIP mRNA (PMID 29432896)
- [[the compound co-treated with isobutyl alcohol] results in increased abundance of [Particulate Matter co-treated with Polycyclic Aromatic Hydrocarbons]] which results in decreased expression of INO80C mRNA (PMID 29432896)
- [[the compound co-treated with Ethanol] results in increased abundance of [Particulate Matter co-treated with Polycyclic Aromatic Hydrocarbons]] which results in increased expression of INO80E mRNA (PMID 29432896)
- [[the compound co-treated with 1-Butanol] results in increased abundance of [Particulate Matter co-treated with Polycyclic Aromatic Hydrocarbons]] which results in decreased expression of INSIG1 mRNA (PMID 29432896)
- [[the compound co-treated with Ethanol] results in increased abundance of [Particulate Matter co-treated with Polycyclic Aromatic Hydrocarbons]] which results in decreased expression of INSIG1 mRNA (PMID 29432896)
- [[the compound co-treated with isobutyl alcohol] results in increased abundance of [Particulate Matter co-treated with Polycyclic Aromatic Hydrocarbons]] which results in decreased expression of INSIG1 mRNA (PMID 29432896)
- [the compound results in increased abundance of [Particulate Matter co-treated with Polycyclic Aromatic Hydrocarbons]] which results in decreased expression of INSIG1 mRNA (PMID 29432896)
- [[the compound co-treated with Ethanol] results in increased abundance of [Particulate Matter co-treated with Polycyclic Aromatic Hydrocarbons]] which results in increased expression of IRF1 mRNA (PMID 29432896)
- [[the compound co-treated with 1-Butanol] results in increased abundance of [Particulate Matter co-treated with Polycyclic Aromatic Hydrocarbons]] which results in increased expression of IRF2BP2 mRNA (PMID 29432896)
- [[the compound co-treated with 1-Butanol] results in increased abundance of [Particulate Matter co-treated with Polycyclic Aromatic Hydrocarbons]] which results in increased expression of IRF3 mRNA (PMID 29432896)
- [[the compound co-treated with Ethanol] results in increased abundance of [Particulate Matter co-treated with Polycyclic Aromatic Hydrocarbons]] which results in increased expression of IRF3 mRNA (PMID 29432896)
- [[the compound co-treated with 1-Butanol] results in increased abundance of [Particulate Matter co-treated with Polycyclic Aromatic Hydrocarbons]] which results in increased expression of IRF6 mRNA (PMID 29432896)
- [the compound results in increased abundance of [Particulate Matter co-treated with Polycyclic Aromatic Hydrocarbons]] which results in increased expression of IRF6 mRNA (PMID 29432896)
- [[the compound co-treated with 1-Butanol] results in increased abundance of [Particulate Matter co-treated with Polycyclic Aromatic Hydrocarbons]] which results in decreased expression of IRX3 mRNA (PMID 29432896)
- [[the compound co-treated with Ethanol] results in increased abundance of [Particulate Matter co-treated with Polycyclic Aromatic Hydrocarbons]] which results in decreased expression of ITFG2 mRNA (PMID 29432896)
- [the compound results in increased abundance of [Particulate Matter co-treated with Polycyclic Aromatic Hydrocarbons]] which results in increased expression of ITGA3 mRNA (PMID 29432896)
- [[the compound co-treated with 1-Butanol] results in increased abundance of [Particulate Matter co-treated with Polycyclic Aromatic Hydrocarbons]] which results in decreased expression of ITGAE mRNA (PMID 29432896)
- [[the compound co-treated with 1-Butanol] results in increased abundance of [Particulate Matter co-treated with Polycyclic Aromatic Hydrocarbons]] which results in increased expression of ITGB4 mRNA (PMID 29432896)
- [[the compound co-treated with Ethanol] results in increased abundance of [Particulate Matter co-treated with Polycyclic Aromatic Hydrocarbons]] which results in increased expression of ITGB4 mRNA (PMID 29432896)
- [[the compound co-treated with isobutyl alcohol] results in increased abundance of [Particulate Matter co-treated with Polycyclic Aromatic Hydrocarbons]] which results in increased expression of ITGB4 mRNA (PMID 29432896)
- [[the compound co-treated with Ethanol] results in increased abundance of [Particulate Matter co-treated with Polycyclic Aromatic Hydrocarbons]] which results in decreased expression of ITGB5 mRNA (PMID 29432896)
- [[the compound co-treated with isobutyl alcohol] results in increased abundance of [Particulate Matter co-treated with Polycyclic Aromatic Hydrocarbons]] which results in decreased expression of ITGB5 mRNA (PMID 29432896)
- [the compound results in increased abundance of [Particulate Matter co-treated with Polycyclic Aromatic Hydrocarbons]] which results in increased expression of ITPK1-AS1 mRNA (PMID 29432896)
- [[the compound co-treated with 1-Butanol] results in increased abundance of [Particulate Matter co-treated with Polycyclic Aromatic Hydrocarbons]] which results in increased expression of JAG2 mRNA (PMID 29432896)
- [[the compound co-treated with Ethanol] results in increased abundance of [Particulate Matter co-treated with Polycyclic Aromatic Hydrocarbons]] which results in increased expression of JAG2 mRNA (PMID 29432896)
- [[the compound co-treated with isobutyl alcohol] results in increased abundance of [Particulate Matter co-treated with Polycyclic Aromatic Hydrocarbons]] which results in increased expression of JAG2 mRNA (PMID 29432896)
- [the compound results in increased abundance of [Particulate Matter co-treated with Polycyclic Aromatic Hydrocarbons]] which results in increased expression of JAG2 mRNA (PMID 29432896)
- [[the compound co-treated with 1-Butanol] results in increased abundance of [Particulate Matter co-treated with Polycyclic Aromatic Hydrocarbons]] which results in increased expression of JARID2 mRNA (PMID 29432896)
- [the compound results in increased abundance of [Particulate Matter co-treated with Polycyclic Aromatic Hydrocarbons]] which results in increased expression of JARID2 mRNA (PMID 29432896)
- [[the compound co-treated with Ethanol] results in increased abundance of [Particulate Matter co-treated with Polycyclic Aromatic Hydrocarbons]] which results in decreased expression of JMJD8 mRNA (PMID 29432896)
- [[the compound co-treated with isobutyl alcohol] results in increased abundance of [Particulate Matter co-treated with Polycyclic Aromatic Hydrocarbons]] which results in decreased expression of JMJD8 mRNA (PMID 29432896)
- [[the compound co-treated with 1-Butanol] results in increased abundance of [Particulate Matter co-treated with Polycyclic Aromatic Hydrocarbons]] which results in increased expression of JUP mRNA (PMID 29432896)
- [[the compound co-treated with Ethanol] results in increased abundance of [Particulate Matter co-treated with Polycyclic Aromatic Hydrocarbons]] which results in increased expression of JUP mRNA (PMID 29432896)
- [[the compound co-treated with isobutyl alcohol] results in increased abundance of [Particulate Matter co-treated with Polycyclic Aromatic Hydrocarbons]] which results in increased expression of JUP mRNA (PMID 29432896)
- [the compound results in increased abundance of [Particulate Matter co-treated with Polycyclic Aromatic Hydrocarbons]] which results in increased expression of JUP mRNA (PMID 29432896)
- [[the compound co-treated with isobutyl alcohol] results in increased abundance of [Particulate Matter co-treated with Polycyclic Aromatic Hydrocarbons]] which results in decreased expression of KAT8 mRNA (PMID 29432896)
- [[the compound co-treated with 1-Butanol] results in increased abundance of [Particulate Matter co-treated with Polycyclic Aromatic Hydrocarbons]] which results in decreased expression of KCNJ2 mRNA (PMID 29432896)
- [[the compound co-treated with Ethanol] results in increased abundance of [Particulate Matter co-treated with Polycyclic Aromatic Hydrocarbons]] which results in decreased expression of KCNJ2 mRNA (PMID 29432896)
- [the compound results in increased abundance of [Particulate Matter co-treated with Polycyclic Aromatic Hydrocarbons]] which results in decreased expression of KCNJ2 mRNA (PMID 29432896)
- [[the compound co-treated with isobutyl alcohol] results in increased abundance of [Particulate Matter co-treated with Polycyclic Aromatic Hydrocarbons]] which results in decreased expression of KLF6 mRNA (PMID 29432896)
- [[the compound co-treated with 1-Butanol] results in increased abundance of [Particulate Matter co-treated with Polycyclic Aromatic Hydrocarbons]] which results in decreased expression of KLF9 mRNA (PMID 29432896)
- [[the compound co-treated with 1-Butanol] results in increased abundance of [Particulate Matter co-treated with Polycyclic Aromatic Hydrocarbons]] which results in increased expression of KLHL21 mRNA (PMID 29432896)
- [[the compound co-treated with isobutyl alcohol] results in increased abundance of [Particulate Matter co-treated with Polycyclic Aromatic Hydrocarbons]] which results in decreased expression of KNTC1 mRNA (PMID 29432896)
- [[the compound co-treated with isobutyl alcohol] results in increased abundance of [Particulate Matter co-treated with Polycyclic Aromatic Hydrocarbons]] which results in decreased expression of KRABD3 mRNA (PMID 29432896)
- [[the compound co-treated with 1-Butanol] results in increased abundance of [Particulate Matter co-treated with Polycyclic Aromatic Hydrocarbons]] which results in increased expression of KRT16 mRNA (PMID 29432896)
- [[the compound co-treated with Ethanol] results in increased abundance of [Particulate Matter co-treated with Polycyclic Aromatic Hydrocarbons]] which results in increased expression of KRT16 mRNA (PMID 29432896)
- [[the compound co-treated with isobutyl alcohol] results in increased abundance of [Particulate Matter co-treated with Polycyclic Aromatic Hydrocarbons]] which results in increased expression of KRT16 mRNA (PMID 29432896)
- [the compound results in increased abundance of [Particulate Matter co-treated with Polycyclic Aromatic Hydrocarbons]] which results in increased expression of KRT16 mRNA (PMID 29432896)
- [[the compound co-treated with 1-Butanol] results in increased abundance of [Particulate Matter co-treated with Polycyclic Aromatic Hydrocarbons]] which results in increased expression of KRT17P3 mRNA (PMID 29432896)
- [[the compound co-treated with Ethanol] results in increased abundance of [Particulate Matter co-treated with Polycyclic Aromatic Hydrocarbons]] which results in increased expression of KRT17P3 mRNA (PMID 29432896)
- [[the compound co-treated with isobutyl alcohol] results in increased abundance of [Particulate Matter co-treated with Polycyclic Aromatic Hydrocarbons]] which results in increased expression of KRT17P3 mRNA (PMID 29432896)
- [the compound results in increased abundance of [Particulate Matter co-treated with Polycyclic Aromatic Hydrocarbons]] which results in increased expression of KRT17P3 mRNA (PMID 29432896)
- [[the compound co-treated with isobutyl alcohol] results in increased abundance of [Particulate Matter co-treated with Polycyclic Aromatic Hydrocarbons]] which results in decreased expression of KRT18P31 mRNA (PMID 29432896)
- [the compound results in increased abundance of [Particulate Matter co-treated with Polycyclic Aromatic Hydrocarbons]] which results in decreased expression of KRT18P31 mRNA (PMID 29432896)
- [[the compound co-treated with 1-Butanol] results in increased abundance of [Particulate Matter co-treated with Polycyclic Aromatic Hydrocarbons]] which results in increased expression of KRT19 mRNA (PMID 29432896)
- [[the compound co-treated with Ethanol] results in increased abundance of [Particulate Matter co-treated with Polycyclic Aromatic Hydrocarbons]] which results in increased expression of KRT19 mRNA (PMID 29432896)
- [the compound results in increased abundance of [Particulate Matter co-treated with Polycyclic Aromatic Hydrocarbons]] which results in increased expression of KRT19 mRNA (PMID 29432896)
- [[the compound co-treated with 1-Butanol] results in increased abundance of [Particulate Matter co-treated with Polycyclic Aromatic Hydrocarbons]] which results in increased expression of KRT23 mRNA (PMID 29432896)
- [[the compound co-treated with Ethanol] results in increased abundance of [Particulate Matter co-treated with Polycyclic Aromatic Hydrocarbons]] which results in increased expression of KRT23 mRNA (PMID 29432896)
- [the compound results in increased abundance of [Particulate Matter co-treated with Polycyclic Aromatic Hydrocarbons]] which results in increased expression of KRT23 mRNA (PMID 29432896)
- [[the compound co-treated with 1-Butanol] results in increased abundance of [Particulate Matter co-treated with Polycyclic Aromatic Hydrocarbons]] which results in increased expression of KRT5 mRNA (PMID 29432896)
- [[the compound co-treated with Ethanol] results in increased abundance of [Particulate Matter co-treated with Polycyclic Aromatic Hydrocarbons]] which results in increased expression of KRT5 mRNA (PMID 29432896)
- [[the compound co-treated with isobutyl alcohol] results in increased abundance of [Particulate Matter co-treated with Polycyclic Aromatic Hydrocarbons]] which results in increased expression of KRT5 mRNA (PMID 29432896)
- [the compound results in increased abundance of [Particulate Matter co-treated with Polycyclic Aromatic Hydrocarbons]] which results in increased expression of KRT5 mRNA (PMID 29432896)
- [[the compound co-treated with 1-Butanol] results in increased abundance of [Particulate Matter co-treated with Polycyclic Aromatic Hydrocarbons]] which results in increased expression of KRT6B mRNA (PMID 29432896)
- [[the compound co-treated with Ethanol] results in increased abundance of [Particulate Matter co-treated with Polycyclic Aromatic Hydrocarbons]] which results in increased expression of KRT6B mRNA (PMID 29432896)
- [[the compound co-treated with isobutyl alcohol] results in increased abundance of [Particulate Matter co-treated with Polycyclic Aromatic Hydrocarbons]] which results in increased expression of KRT6B mRNA (PMID 29432896)
- [the compound results in increased abundance of [Particulate Matter co-treated with Polycyclic Aromatic Hydrocarbons]] which results in increased expression of KRT6B mRNA (PMID 29432896)
- [[the compound co-treated with 1-Butanol] results in increased abundance of [Particulate Matter co-treated with Polycyclic Aromatic Hydrocarbons]] which results in increased expression of KRT6C mRNA (PMID 29432896)
- [[the compound co-treated with Ethanol] results in increased abundance of [Particulate Matter co-treated with Polycyclic Aromatic Hydrocarbons]] which results in increased expression of KRT6C mRNA (PMID 29432896)
- [[the compound co-treated with isobutyl alcohol] results in increased abundance of [Particulate Matter co-treated with Polycyclic Aromatic Hydrocarbons]] which results in increased expression of KRT6C mRNA (PMID 29432896)
- [the compound results in increased abundance of [Particulate Matter co-treated with Polycyclic Aromatic Hydrocarbons]] which results in increased expression of KRT6C mRNA (PMID 29432896)
- [[the compound co-treated with Ethanol] results in increased abundance of [Particulate Matter co-treated with Polycyclic Aromatic Hydrocarbons]] which results in decreased expression of KRT80 mRNA (PMID 29432896)
- [the compound results in increased abundance of [Particulate Matter co-treated with Polycyclic Aromatic Hydrocarbons]] which results in decreased expression of KRT80 mRNA (PMID 29432896)
- [[the compound co-treated with 1-Butanol] results in increased abundance of [Particulate Matter co-treated with Polycyclic Aromatic Hydrocarbons]] which results in decreased expression of KRTCAP2 mRNA (PMID 29432896)
- [[the compound co-treated with isobutyl alcohol] results in increased abundance of [Particulate Matter co-treated with Polycyclic Aromatic Hydrocarbons]] which results in decreased expression of KRTCAP2 mRNA (PMID 29432896)
- [the compound results in increased abundance of [Particulate Matter co-treated with Polycyclic Aromatic Hydrocarbons]] which results in decreased expression of KRTCAP2 mRNA (PMID 29432896)
- [[the compound co-treated with Ethanol] results in increased abundance of [Particulate Matter co-treated with Polycyclic Aromatic Hydrocarbons]] which results in increased expression of KRTCAP3 mRNA (PMID 29432896)

Compound: Gasoline (MeSH D005742)
